Cellular Senescence and Extracellular Vesicles in the Pathogenesis and Treatment of Obesity—A Narrative Review
Cellular Senescence and Extracellular Vesicles in the Pathogenesis and Treatment of Obesity—A Narrative Review. Yicong Liang, et al. Int J Mol Sci. 2024 Jul;25(14). PMC11276987, F5

Unifying hypothesis for transmissible ER stress, UPR, adipocyte SASP, NLRP3 inflammasome activation and inhibition of human antigen R (HuR) RNA-binding protein, SIRT-1, heat shock factor 1 (HSF-1), adiponectin (APN), and impaired heat shock (HS) response during chronic metabolic stress in obesity. Under conditions of nutrient excess, insulin signaling, hypoxia, and ER stress, hypertrophic adipocytes fail to undergo apoptosis and thus develop a senescence-associated secretory phenotype (SASP). This is associated with loss of HuR-SIRT1-HSF1 pathways, impaired HS response, prolonged activation of the NLRP3 inflammasome, and release of detrimental exosomal miRNA. The WAT SASP and ER stress can spread to other tissues, including pre-adipocytes, WAT-infiltrating bone marrow-derived macrophages (BMDMΦ), skeletal muscle, vascular endothelium, pancreatic β cells, and Kupffer cells/hepatocytes. This leads to accelerated obesity, atherosclerosis, insulin resistance, T2DM, and NASH/liver cirrhosis. A key feature of SASP in hypertrophic adipocytes is the recruitment of BMD monocytes and their polarization to metabolically activated macrophages via cytokine, chemokine, and exosomal microRNA (miR-34a, miR-155) release and formation of crown-like structures (CLS) in WAT. Lean WAT produces exosomal adiponectin (APN), which, in the presence of a functional heat shock response, inhibits vascular, pancreatic β-cell, hepatocyte, and WAT metaflammation and senescence. In obese VAT, exosomal adiponectin is decreased by 40-fold. Impaired multimerization of adiponectin due to vitamin C deficiency contributes to ER stress and UPR in hypertrophic obesity and loss of HMW adiponectin secretion. Hypoxia in hypertrophic obesity also impairs oxygen and ascorbate-dependent ER protein folding, leading to the UPR response and further ER stress. During adipocyte hypertrophy, ER stress can be improved by vitamin C, tauro-ursodeoxycholic acid (TUDCA), or 4-phenylbutyric acid (4-PBA) administration [22,23,24,25,26,27,28,29,30,31,32,33,34,35,36,37,38,39,40,41,42,43,44,45,46,47,48,49,50,51,52,53,54,55,56,57,58,59,60,61,62,63,64,65,66,67,68,69,70,71,72,73,74,75,76,77,78,79,80,81,82,83,84,85,86,87,88,89]

Automatic matches of the figure's words to Homo sapiens gene names (unchecked): IL6, NLRP3, SIRT1, HSF1, MTOR
